Reaction: phosphoenolpyruvate phosphohydrolase
KEGG reaction R00208

Equation
Phosphoenolpyruvate + H2O <=> Pyruvate + Orthophosphate

Compounds
H2O (C00001, H2O)
Orthophosphate (C00009, H3PO4)
Pyruvate (C00022, C3H4O3)
Phosphoenolpyruvate (C00074, C3H5O6P)

Substrate-product pairs
Pyruvate / Phosphoenolpyruvate (RC00015)

Enzymes
phosphoenolpyruvate phosphatase (EC 3.1.3.60)

Cross-references
RHEA: 20000
